OptFlux repository model iCM925: Glyoxylate and dicarboxylate metabolism /// Tryptophan metabolism
Organism: an organism that the file does not name
1 reaction and 2 genes.

1. N Formyl L kynurenine amidohydrolase (FKYNH), EC 3.5.1.9
   Lfmkynr + h2o => Lkynr + for + h  (cytoplasm)
   Genes: Cbei_0277 or Cbei_3925

Genes: Cbei_0277, Cbei_3925